LRRC7: pathway-derived functional interactions
Reactome functional interaction network. Organism: Homo sapiens.

LRRC7 acts on [catalysis] HRAS, KRAS, NRAS.
LRRC7 acts on and is acted on by [activation, catalysis] GRIA1, GRIA2.
LRRC7 acts on and is acted on by [activation] GRIA3, GRIA4.
LRRC7 is acted on by [catalysis] SRC.
LRRC7 is functionally linked, without direction, to [same complex, same reaction] CALM3.
LRRC7 is functionally linked, without direction, to [same complex, shared input] ACTN2, CAMK2A, CAMK2B, CAMK2D, CAMK2G, DLG1, DLG2, DLG3, DLG4, GRIN1, GRIN2A, GRIN2B, NEFL, RASGRF1, RASGRF2.
LRRC7 is inhibited by (-) [inhibition] ERBB4, NRG1.